Pathway diagram customization is available via the web interface, and lets the user control many aspects of the pathway diagram
The MetaCyc database of metabolic pathways and enzymes and the BioCyc collection of Pathway/Genome Databases. Ron Caspi, et al. Nucleic Acids Res. 2014 Jan 1;42(Database issue):D459-D471. PMC3964957, F6

Pathway diagram customization is available via the web interface, and lets the user control many aspects of the pathway diagram. A new option allows painting user-supplied Omics data directly to the pathway. The modified diagram can be exported to a pdf or postscript format file for incorporation in presentations or manuscripts.

Text mining of the figure suggests these Homo sapiens genes: PROC, FER, AN, AR
